Reaction: O-(S-3R-hydroxyhexadecanoylpantetheine-4'-phosphoryl)-L-serine residue (MNXM12847) = O-(S-2E-hexadecenoylpantetheine-4'-phosphoryl)-L-serine residue (MNXM728712) + H2O (WATER)
Mass and charge balanced.
Compounds:
- O-(S-3R-hydroxyhexadecanoylpantetheine-4'-phosphoryl)-L-serine residue (MNXM12847; chebi:78480), C30H55N3O10PS*2, charge -1, SMILES [*]N[C@@H](COP(=O)([O-])OCC(C)(C)[C@@H](O)C(=O)NCCC(=O)NCCSC(=O)C[C@H](O)CCCCCCCCCCCCC)C([*])=O
- O-(S-2E-hexadecenoylpantetheine-4'-phosphoryl)-L-serine residue (MNXM728712; chebi:78481), C30H53N3O9PS*2, charge -1, SMILES [*]N[C@@H](COP(=O)([O-])OCC(C)(C)[C@@H](O)C(=O)NCCC(=O)NCCSC(=O)/C=C/CCCCCCCCCCCCC)C([*])=O
- H2O (WATER; mnx:WATER), H2O, charge 0, SMILES [H]O[H]

The same reaction in each source database:
- MetaCyc: a (3R)-3-hydroxyhexadecanoyl-[acp] => H2O + a (2E)-hexadec-2-enoyl-[acp]
- MetaCyc: a (3R)-3-hydroxyhexadecanoyl-[acp domain within a fatty acid synthase] => a (2E)-hexadec-2-enoyl-[acp domain within a fatty acid synthase] + H2O

Names: (3R)-3-hydroxypalmitoyl-[acyl-carrier protein] hydro-lyase (hexadec-2-enoyl-[acyl-carrier protein]-forming); (3R)-3-hydroxypalmitoyl-[acyl-carrier-protein] hydro-lyase; (3R)-3-hydroxypalmitoyl-[acyl-carrier-protein] hydro-lyase (hexadec-2-enoyl-[acyl-carrier protein]-forming); D-3-hydroxypalmitoyl-[acyl-carrier-protein] dehydratase; beta-hydroxypalmitoyl thioester dehydratase; beta-hydroxypalmitoyl-acyl carrier protein dehydrase; beta-hydroxypalmityl-ACP dehydrase; fatty-acid synthase system; fatty-acyl-CoA synthase system; 3-hydroxyacyl-[acyl-carrier-protein] dehydratase
EC numbers: 2.3.1.85 (fatty-acid synthase system); 2.3.1.86 (fatty-acyl-CoA synthase system); 4.2.1.59 (3-hydroxyacyl-[acyl-carrier-protein] dehydratase)
Source identifiers: MetaCyc 4.2.1.61-RXN, MetaCyc RXN66-641
MetaNetX MNXR115600
